Reaction: alpha-D-glucose 1,6-bisphosphate (MNXM1102141) + beta-D-glucose (MNXM1364060) = 2 alpha-D-glucose 1-phosphate (MNXM1364214)
Mass and charge balanced.
Compounds:
- alpha-D-glucose 1,6-bisphosphate (MNXM1102141; chebi:58392), C6H10O12P2, charge -4, SMILES O=P([O-])([O-])OC[C@H]1O[C@H](OP(=O)([O-])[O-])[C@H](O)[C@@H](O)[C@@H]1O
- beta-D-glucose (MNXM1364060; chebi:15903), C6H12O6, charge 0, SMILES OC[C@H]1O[C@@H](O)[C@H](O)[C@@H](O)[C@@H]1O
- alpha-D-glucose 1-phosphate (MNXM1364214; chebi:58601), C6H11O9P, charge -2, SMILES O=P([O-])([O-])O[C@H]1O[C@H](CO)[C@@H](O)[C@H](O)[C@H]1O

The same reaction in each source database:
- ModelSEED: 2 Glucose-1-phosphate = beta-D-Glucose + D-glucose-1,6-biphosphate

Names: glucose-1-phosphate phosphodismutase; D-glucose-1-phosphate:D-glucose-1-phosphate 6-phosphotransferase; GLUCOSE-1-PHOSPHATE-PHOSPHODISMUTASE-RXN.c
EC numbers: 2.7.1.41 (glucose-1-phosphate phosphodismutase)
Source identifiers: ModelSEED rxn19813
MetaNetX MNXR175475
